MNXR131942: bacterial leucyl aminopeptidase

Reaction: L-Phenylalanine-p-nitroanilide (MNXM168163) + H2O (WATER) = 4-nitroaniline (MNXM2087) + L-phenylalanine (MNXM741664)
Mass and charge balanced.
Compounds:
- L-Phenylalanine-p-nitroanilide (MNXM168163; sabiorkM:28692), C15H15N3O3, charge 0, SMILES N[C@@H](CC1=CC=CC=C1)C(=O)NC1=CC=C([N+](=O)[O-])C=C1
- H2O (WATER; mnx:WATER), H2O, charge 0, SMILES [H]O[H]
- 4-nitroaniline (MNXM2087; chebi:17064), C6H6N2O2, charge 0, SMILES NC1=CC=C([N+](=O)[O-])C=C1
- L-phenylalanine (MNXM741664; chebi:58095), C9H11NO2, charge 0, SMILES [NH3+][C@@H](CC1=CC=CC=C1)C(=O)[O-]
EC numbers: 3.4.11.10 (bacterial leucyl aminopeptidase)

The same reaction in each source database:
- SABIO-RK 13319: H2O + L-Phenylalanine-p-nitroanilide = L-Phenylalanine + 4-Nitroaniline
